NCKAP1 (Homo sapiens): relations recorded in Comparative Toxicogenomics Database
This database curates links between chemicals and genes. Its gene-to-gene pairs are inferred by rule, often only because both genes are linked to the same chemical, so the cited papers may not show a direct effect.

NCKAP1 has its expression controlled by FGF2 [PMID 37664457].
NCKAP1 has its state changed by ABCB1 [PMID 25728017, 28903495]; ALAD [PMID 16341691, 19515364, 20510440, 28903495, 30025905, 30081045]; ALDH2 [PMID 28212632, 28903495]; AQP7 [PMID 11972053, 32406909]; AQP9 [PMID 11972053, 19341753, 32406909]; AS3MT [PMID 28537708, 32406909]; BACH1 [PMID 28903495, 36096218]; CTSL [PMID 23968587, 32406909]; GCLM [PMID 25728017, 28903495]; GSTO1 [PMID 16930657, 32406909]; GSTT1 [PMID 25728017, 28903495]; HECTD4 [PMID 28212632, 28903495]; MT2A [PMID 22005883, 28903495]; MYL2 [PMID 28212632, 28903495]; PNP [PMID 12928150, 19248796, 32406909]; SLC11A2 [PMID 25483413, 28903495]; SLC4A7 [PMID 17687451, 28903495]; SLCO1B1 [PMID 16479312, 32406909]; STIM1 [PMID 24953315, 28903495]; TRPC1 [PMID 24953315, 28903495]; VDR [PMID 19515364, 20692022, 23433214, 28903495].
NCKAP1 is affected by Arsenic Trioxide [PMID 20458559]; Bisphenol B [PMID 34186270]; N(alpha)-methyl-L-tryptophan [PMID 31054353]; aflatoxin B1 [PMID 27153756]; aristolochic acid A [PMID 33212167]; arsenite(3-) [PMID 32406909]; benzo[a]pyrene [PMID 30157460]; bis(2-chloroethyl) sulfide [PMID 12884408]; bisphenol A [PMID 30903817]; bortezomib [PMID 20977926]; butanal [PMID 26079696]; cadmium atom [PMID 35301059]; cobalt dichloride [PMID 19376846]; cyclosporin A [PMID 20106945]; dicrotophos [PMID 28302478]; ivermectin [PMID 32959892]; lead(0) [PMID 28903495]; methylparaben [PMID 31745603]; perfluorohexanesulfonic acid [PMID 25812627]; perfluorononanoic acid [PMID 25812627]; perfluorooctane-1-sulfonic acid [PMID 25812627]; perfluorooctanoic acid [PMID 25812627]; quercetin [PMID 21632981]; sunitinib [PMID 31533062]; temozolomide [PMID 31758290].
NCKAP1 is affected by valproic acid [PMID 25979313, 29154799].
NCKAP1 is in a complex with G3BP1.